Pathway: L-cysteine biosynthesis
Organism: Macaca fascicularis (Crab-eating macaque) (Cynomolgus monkey)

Class: Amino-acid biosynthesis

Sub-pathway: L-cysteine from L-homocysteine and L-serine
Step 1 of 2: Cystathionine beta-synthase, gene CBS, UniProt Q58H57, EC 4.2.1.22
  L-homocysteine + L-serine = L,L-cystathionine + H2O [RHEA:10112]
  Cofactors: pyridoxal 5'-phosphate
  Regulation: Allosterically activated by S-adenosyl-methionine/AdoMet. Activated by S-adenosylhomocysteine/AdoHcy. Binds non-covalently to a heme group that may control the redox sensitivity of the enzyme.
  Location: Cytoplasm. Nucleus
  Evidence for the pathway: by similarity
Step 2 of 2: Cystathionine gamma-lyase, gene CTH, UniProt Q60HG7, EC 4.4.1.1, 4.4.1.2
  L,L-cystathionine + H2O => 2-oxobutanoate + L-cysteine + NH4(+) [RHEA:14005]
  L-cysteine + H2O => hydrogen sulfide + pyruvate + NH4(+) + H(+) [RHEA:24931]
  L-homocysteine + H2O => 2-oxobutanoate + hydrogen sulfide + NH4(+) + H(+) [RHEA:14501]
  L-homoserine => 2-oxobutanoate + NH4(+) [RHEA:24923]
  L-selenocystathionine + H2O => L-selenocysteine + 2-oxobutanoate + NH4(+) [RHEA:31151]
  Cofactors: pyridoxal 5'-phosphate
  Location: Cytoplasm
  Evidence for the pathway: by similarity
